Nandrolone Decanoate
Rattus norvegicus, Comparative Toxicogenomics Database, MeSH D000077603

Nandrolone Decanoate results in increased expression of mRNA:
- Ace, Agtr1a, Agtr2, Col3a1 (PMID 17906098)
- Nphs1, Nphs2 (PMID 29097219)
- Mmp9 (PMID 25542992)
- Pdyn (PMID 19782718)

Nandrolone Decanoate results in increased expression of protein:
- Casp3, Icam1, Tnf (PMID 25542992)
- Ar (PMID 33984419)
- Cst3 (PMID 29097219)

Nandrolone Decanoate results in decreased expression of protein:
- Esr1, Esr2 (PMID 33984419)

Nandrolone Decanoate results in decreased activity of protein:
- Ldhc (PMID 25542992)

Nandrolone Decanoate results in increased secretion of protein:
- Lhb (PMID 33984419)

Interactions in context:
- Taurine inhibits the reaction [Nandrolone Decanoate results in increased expression of CASP3 protein] (PMID 25542992)
- Taurine inhibits the reaction [Nandrolone Decanoate results in increased expression of ICAM1 protein] (PMID 25542992)
- Taurine inhibits the reaction [Nandrolone Decanoate results in decreased activity of LDHC protein] (PMID 25542992)
- Taurine inhibits the reaction [Nandrolone Decanoate results in increased expression of MMP9 mRNA] (PMID 25542992)
- Taurine inhibits the reaction [Nandrolone Decanoate results in increased expression of TNF protein] (PMID 25542992)

Effects on cell and tissue processes:
- Nandrolone Decanoate results in increased apoptotic process, in Spermatogonia (PMID 25542992)
- Nandrolone Decanoate results in increased cell population proliferation, in Kidney Glomerulus (PMID 29097219)
- Nandrolone Decanoate results in increased cell population proliferation, in Kidney Tubules, Distal (PMID 29097219)
- Nandrolone Decanoate results in increased cell population proliferation, in Kidney Tubules, Proximal (PMID 29097219)
- Nandrolone Decanoate results in increased cellular response to DNA damage stimulus, in Spermatogonia (PMID 25542992)
- Taurine inhibits the reaction [Nandrolone Decanoate results in increased cellular response to DNA damage stimulus], in Spermatogonia (PMID 25542992)
- Nandrolone Decanoate results in increased diestrus, in Genitalia, Female (PMID 33984419)
- Nandrolone Decanoate results in decreased estrous cycle, in Genitalia, Female (PMID 33984419)
- Nandrolone Decanoate results in decreased glomerular filtration, in Blood (PMID 29097219)
- Nandrolone Decanoate results in decreased glutathione biosynthetic process, in Testis (PMID 25542992)
- Taurine inhibits the reaction [Nandrolone Decanoate results in decreased glutathione biosynthetic process], in Testis (PMID 25542992)
- Nandrolone Decanoate results in increased lipid catabolic process, in Testis (PMID 25542992)
- Taurine inhibits the reaction [Nandrolone Decanoate results in increased lipid catabolic process], in Testis (PMID 25542992)
- Nandrolone Decanoate results in increased negative regulation of progesterone secretion, in Serum (PMID 33984419)
- Nandrolone Decanoate results in increased nitric oxide biosynthetic process, in Testis (PMID 25542992)
- Taurine inhibits the reaction [Nandrolone Decanoate results in increased nitric oxide biosynthetic process], in Testis (PMID 25542992)
- Nandrolone Decanoate results in increased positive regulation of androgen secretion, in Serum (PMID 33984419)
- [Nandrolone Decanoate results in increased positive regulation of androgen secretion] which results in increased secretion of Dihydrotestosterone, in Serum (PMID 33984419)
- [Nandrolone Decanoate results in increased positive regulation of androgen secretion] which results in increased secretion of Testosterone, in Serum (PMID 33984419)
- Nandrolone Decanoate results in increased positive regulation of estradiol secretion, in Serum (PMID 33984419)
- [Cocaine co-treated with Nandrolone Decanoate] results in increased regulation of blood pressure, in Blood Vessels (PMID 8125204)
- Nandrolone Decanoate results in increased regulation of blood pressure, in Blood Vessels (PMID 8125204)
- Nandrolone Decanoate promotes the reaction [Cocaine results in increased regulation of heart rate], in Cardiovascular System (PMID 10854839)
- [Nandrolone Decanoate co-treated with Cocaine] results in decreased regulation of organ growth, in Testis (PMID 8125204)
- [Nandrolone Decanoate co-treated with Cocaine] results in increased regulation of organ growth, in Heart Ventricles (PMID 8125204)
- Nandrolone Decanoate results in increased regulation of organ growth, in Kidney (PMID 8125204)
- Nandrolone Decanoate results in increased regulation of organ growth, in Seminal Vesicles (PMID 8125204)
- Nandrolone Decanoate results in increased regulation of organ growth, in Prostate (PMID 8125204)
- Nandrolone Decanoate results in increased regulation of organ growth, in Pelvis, Muscles (PMID 8125204)
- Nandrolone Decanoate results in increased regulation of organ growth, in Heart Ventricles (PMID 8125204)
- Nandrolone Decanoate results in decreased superoxide dismutase activity, in Testis (PMID 25542992)
- Taurine inhibits the reaction [Nandrolone Decanoate results in decreased superoxide dismutase activity], in Testis (PMID 25542992)
